Curated chemical-gene interactions, Comparative Toxicogenomics Database
Organism: Cricetinae

The compound results in increased expression of mRNA:
- DDIT3 (PMID 19013231)

Compound: chromic chloride (MeSH C022990)
